MNXR202933: reaction in the MetaNetX namespace

Reaction: 1,2-di-(9Z-octadecenoyl)-sn-glycero-3-phosphocholine (MNXM1364449) + H2O (WATER) = H(+) (MNXM1) + phosphocholine (MNXM229) + 1,2-di-(9Z-octadecenoyl)-sn-glycerol (MNXM741599)
Mass and charge balanced.
Compounds:
- 1,2-di-(9Z-octadecenoyl)-sn-glycero-3-phosphocholine (MNXM1364449; chebi:74669), C44H84NO8P, charge 0, SMILES CCCCCCCC/C=C\CCCCCCCC(=O)OC[C@H](COP(=O)([O-])OCC[N+](C)(C)C)OC(=O)CCCCCCC/C=C\CCCCCCCC
- H2O (WATER; mnx:WATER), H2O, charge 0, SMILES [H]O[H]
- H(+) (MNXM1; mnx:PROTON), H, charge 1, SMILES [H+]
- phosphocholine (MNXM229; chebi:295975), C5H13NO4P, charge -1, SMILES C[N+](C)(C)CCOP(=O)([O-])[O-]
- 1,2-di-(9Z-octadecenoyl)-sn-glycerol (MNXM741599; chebi:52333), C39H72O5, charge 0, SMILES CCCCCCCC/C=C\CCCCCCCC(=O)OC[C@H](CO)OC(=O)CCCCCCC/C=C\CCCCCCCC

The same reaction in each source database:
- Rhea 78947: 1,2-di-(9Z-octadecenoyl)-sn-glycero-3-phosphocholine + H2O = 1,2-di-(9Z-octadecenoyl)-sn-glycerol + phosphocholine + H(+)
